AMIGO2: innate immunity interactions
Curated in InnateDB. Organism: Homo sapiens.

- AMIGO2 interacts with CACNA1A (physical association). affinity chromatography technology, PMID 21078624; pull down, epithelial cell, embryonic kidney cell line, PMID 21078624